S-adenosyl-L-methionine biosynthesis in Saccharolobus solfataricus (strain ATCC 35092 / DSM 1617 / JCM 11322 / P2) (Sulfolobus solfataricus)

Class: Amino-acid biosynthesis

Sub-pathway: S-adenosyl-L-methionine from L-methionine
Step 1 of 1: S-adenosylmethionine synthase, gene mat (SSO0199), UniProt Q980S9, EC 2.5.1.6
  L-methionine + ATP + H2O = S-adenosyl-L-methionine + phosphate + diphosphate [RHEA:21080]
  Cofactors: Mg(2+)
  Evidence for the pathway: by sequence model
